Sulfur metabolism in Corynebacterium striatum
Subsystem of iCstr1115FB23 (BioModels MODEL2304270002), a genome-scale metabolic model of Corynebacterium striatum. It holds 8 reactions and 10 genes.

- Hydrogen cyanide + Thiosulfate -> 2 H+ + Sulfite + Thiocyanate in the default. Cyanide sulfurtransferase (EC 2.8.1.1), encoded by I6I72_RS08975 [I6I72_08975] or I6I72_RS09215 [I6I72_09215] or I6I72_RS04025 [I6I72_04025]. Rhea 16881, 16882; KEGG R01931; MetaNetX MNXR138187.
- L-Homoserine + Succinyl-CoA -> CoA + O-Succinyl-L-homoserine in the default. Homoserine O-succinyltransferase (EC 2.3.1.46), no gene assigned. Rhea 22008, 22009; KEGG R01777; MetaNetX MNXR100741.
- ATP + H+ + Sulfate -> Adenosine 5'-phosphosulfate + Diphosphate in the default. Sulfate adenylyltransferase (EC 2.7.7.4), encoded by cysD [I6I72_08825] and I6I72_RS08830 [I6I72_08830]. Rhea 18133, 18134; KEGG R00529; MetaNetX MNXR104240.
- Adenosine 5'-phosphosulfate + ATP -> ADP + H+ + 3'-Phosphoadenylyl sulfate in the default. Adenylyl-sulfate kinase (EC 2.7.1.25), encoded by I6I72_RS08830 [I6I72_08830]. Rhea 24152, 24153; KEGG R00509; MetaNetX MNXR95159.
- H2O + 3'-Phosphoadenylyl sulfate -> Adenosine 5'-phosphosulfate + Phosphate in the default. 3'-Phospho-5'-adenylyl sulfate 3'-phosphohydrolase (EC 3.1.3.7), encoded by I6I72_RS02925 [I6I72_02925]. KEGG R00508; MetaNetX MNXR96322.
- 3'-Phosphoadenylyl sulfate + Reduced thioredoxin -> 2 H+ + Adenosine 3',5'-bisphosphate + Sulfite + Oxidized thioredoxin in the default. Phosphoadenylyl-sulfate reductase (thioredoxin) (EC 1.8.4.8), encoded by trxA [I6I72_07300] or trxA [I6I72_08225] or I6I72_RS08820 [I6I72_08820]. KEGG R02021; MetaNetX MNXR102376.
- Acetyl-CoA + L-Serine <-> O-Acetyl-L-serine + CoA in the default. Serine O-acetyltransferase (EC 2.3.1.30), encoded by epsC [I6I72_09715]. Rhea 24560, 24561; KEGG R00586; MetaNetX MNXR104275.
- O-Acetyl-L-serine + Hydrogen sulfide -> Acetate + L-Cysteine in the default. Cysteine synthase (EC 2.5.1.47, 2.5.1.65), encoded by cysK [I6I72_09720]. Rhea 14829, 14830; KEGG R00897; MetaNetX MNXR97007.